Organism: Homo sapiens
Location: Cytoplasm
General function: Involved in selenium binding
Specific function: May be involved in a redox-related process. May play a role in the myopathies of selenium deficiency
Domains: SelT (PF10262)

## Associated metabolites
Selenium; Selenocysteine

## Gene Ontology
Function: selenium binding; binding
Process: cell redox homeostasis; cellular homeostasis; cellular process

## References
PMID 15489334, PMID 15057824, PMID 9256076, PMID 12818432

Protein: Selenoprotein W (gene SEPW1, UniProt P63302, HMDBP10719, locus 19q13.3); also called SelW